Functional pathway analysis of glycoproteins overexpressed in PC3-ML2
Targeted Identification of Metastasis-associated Cell-surface Sialoglycoproteins in Prostate Cancer. Lifang Yang, et al. Mol Cell Proteomics. 2011 Jun;10(6):M110.007294. PMC3108840, F7

Functional pathway analysis of glycoproteins overexpressed in PC3-ML2. Ingenuity Pathway Analysis (IPA) was employed to functionally map the cell-surface glycoproteins overexpressed in PC3-ML2 cells. The network shows the biological functions (Fx) that have been associated with these glycoproteins in the context of disease. “Cell movement” and “invasion” are the top listed functions, as determined by the number of glycoproteins (highlighted in blue) associated with these activities. Individual proteins with known biochemical activities are highlighted with class-specific shapes (indicated in the legend).

Automatic matches of the figure's words to Homo sapiens gene names (unchecked): INA, POSTN, DCHS2, PNN, JUP, CELP, SLC14A2, BSG, MAVS, HACL2
Automatic matches of the figure's words to Mus musculus gene names (unchecked): fa, Ina, Postn, Ce2, Dchs2, Pnn, Jup, Slc14a2, Bsg, oel, Mavs, Hacl2, Ie
